2-Methyl-1-hydroxybutyl-ThPP + Enzyme N6-(lipoyl)lysine <=> [Dihydrolipoyllysine-residue (2-methylpropanoyl)transferase] S-(2-methylbutanoyl)dihydrolipoyllysine + Thiamin diphosphate
KEGG reaction R07604

Equation:
2-Methyl-1-hydroxybutyl-ThPP + Enzyme N6-(lipoyl)lysine <=> [Dihydrolipoyllysine-residue (2-methylpropanoyl)transferase] S-(2-methylbutanoyl)dihydrolipoyllysine + Thiamin diphosphate

Compounds:
  Thiamin diphosphate (C00068, C12H19N4O7P2S)
  Enzyme N6-(lipoyl)lysine (C15972, C8H14NOS2R)
  2-Methyl-1-hydroxybutyl-ThPP (C15978, C17H29N4O8P2S)
  [Dihydrolipoyllysine-residue (2-methylpropanoyl)transferase] S-(2-methylbutanoyl)dihydrolipoyllysine (C15979, C13H24NO2S2R)

Substrate-product pairs:
  Thiamin diphosphate / 2-Methyl-1-hydroxybutyl-ThPP (RC00027)
  Enzyme N6-(lipoyl)lysine / [Dihydrolipoyllysine-residue (2-methylpropanoyl)transferase] S-(2-methylbutanoyl)dihydrolipoyllysine (RC00627)
  2-Methyl-1-hydroxybutyl-ThPP / [Dihydrolipoyllysine-residue (2-methylpropanoyl)transferase] S-(2-methylbutanoyl)dihydrolipoyllysine (RC02953)

Pathways:
  Valine, leucine and isoleucine degradation (map00280)
  Lipoic acid metabolism (map00785)

Enzymes:
  3-methyl-2-oxobutanoate dehydrogenase (2-methylpropanoyl-transferring) (EC 1.2.4.4)

Orthologs:
  2-oxoisovalerate dehydrogenase E1 component subunit alpha (BCKDHA, bkdA1, K00166): human BCKDHA; Arabidopsis AT1G21400, AT5G09300, AT5G34780
  2-oxoisovalerate dehydrogenase E1 component subunit beta (BCKDHB, bkdA2, K00167): human BCKDHB; Arabidopsis BCDH_BETA1, DIN4
  2-oxoisovalerate dehydrogenase E1 component (bkdA, K11381)

Comment:
  Oxo-acid dehydrogenase complexes (see R04225), following after R07603
